Curated chemical-gene interactions, Comparative Toxicogenomics Database (part 1 of 12)
Organism: Rattus norvegicus

The compound results in increased expression of mRNA:
- Acp5, Col1a1, Esr1, Esr2, Igf1 (PMID 15917159)
- Acta2, Twist1, Vim (PMID 27866977)
- Klk4, Slc26a4, Slc5a8 (PMID 27684650)
- Myh4, Myog, Pcna (PMID 21374593)
- Bcl2, Igf1r (PMID 26492952)
- Cyp11a1, Nr5a2 (PMID 21273442)
- Dach2, Slc5a3 (PMID 26496021)
- Hsd3b5, Prlr (PMID 25603467)
- Il6, Tnf (PMID 22480516)
- Srd5a1, Srd5a2 (PMID 22131296)
- Ar (PMID 15771997)
- Bcl2l1 (PMID 23500659)
- Cyp19a1 (PMID 15525594)
- Cyp2c11 (PMID 16837770)
- Cyp4b1 (PMID 11311483)
- Faslg (PMID 24658017)
- Gad1 (PMID 21281643)
- Hsd3b1 (PMID 17229994)
- Scnn1a (PMID 16172422)
- Vegfa (PMID 10210429)

The compound results in increased expression of protein:
- Ar, Esr1, Pcna, Rela (PMID 23500659)
- Bcl2, Bcl2l1, Casp3, Parp1 (PMID 25714330)
- Ccnd1, Il1b, Il6, Jak1 (PMID 32628957)
- Egf, Fgf2, Hif1a (PMID 27866977)
- Fshb, Gh1, Igf1 (PMID 10100480)
- Adra1a, Adrb1 (PMID 18157169)
- Myh4, Myog (PMID 21374593)
- Nos2, Ptgs2 (PMID 16006544)
- Cyp11a1 (PMID 21273442)
- Cyp19a1 (PMID 15525594)
- Got1 (PMID 3432395)
- Klk1c9 (PMID 22101440)
- Ntrk2 (PMID 17131419)
- Tgfa (PMID 37352135)
- Tnf (PMID 18073317)
- Vegfa (PMID 10210429)

The compound results in decreased expression of mRNA:
- Bax, Cdkn1a (PMID 23500659)
- Casp3, Casp6 (PMID 12724284)
- Icam1, Selp (PMID 22903158)
- Ppargc1a, Pten (PMID 16954335)
- Rara, Rarg (PMID 16432891)
- Amtn (PMID 27684650)
- Cdh1 (PMID 27866977)
- Cyp11b1 (PMID 1655649)
- Esr2 (PMID 26492952)
- Fos (PMID 20810896)
- Hsd3b1 (PMID 17229994)
- Mstn (PMID 17658471)
- Prl (PMID 25603467)
- Slc22a19 (PMID 20865662)
- Slc22a7 (PMID 11879818)
- Slc38a2 (PMID 21812961)
- Tp53 (PMID 29247772)

The compound affects the expression of mRNA:
- Hoxa10, Hoxa11, Hoxa13, Hoxa9, Hoxb13, Hoxd13 (PMID 17138648)
- Ece1, Edn1, Ednra, Ednrb (PMID 12122504)
- Adra1b, Nos3, Rock1 (PMID 22028410)
- Agtr2 (PMID 17237611)
- Ar (PMID 15925091)
- Avp (PMID 20810896)
- Clu (PMID 17558187)
- Pde5a (PMID 17138653)
- Shh (PMID 19929920)
- Spag11b (PMID 16643671)

The compound results in decreased expression of protein:
- Casp3, Casp6 (PMID 12724284)
- Fshb, Lhb (PMID 2502373)
- Bax (PMID 27687055)
- Cyp11b1 (PMID 1655649)
- Elovl6 (PMID 23180365)
- Esr2 (PMID 23500659)
- Gja1 (PMID 26437446)
- Mstn (PMID 17658471)
- Slc22a19 (PMID 20865662)
- Slc38a2 (PMID 21812961)
- Th (PMID 11883789)

The compound results in increased activity of protein:
- Ace, Casp3 (PMID 25673179)
- Mapk1, Mapk3 (PMID 21374593)
- Adam17 (PMID 37352135)
- Ar (PMID 9710597)
- Rela (PMID 29247772)

The compound results in increased phosphorylation of protein:
- Creb1, Mapk1, Mapk3 (PMID 17272394)
- Akt1, Pten (PMID 26437446)
- Egfr, Src (PMID 21177760)

The compound deficiency results in increased expression of mRNA:
- Bax, Bcl2, Sod2 (PMID 20850791)
- Fbxo32, Trim63 (PMID 19926828)
- Nr5a1 (PMID 8940405)

The compound deficiency results in increased expression of protein:
- Bax, Bcl2, Bcl2l11, Sod2 (PMID 20850791)
- Fbxo32 (PMID 19926828)
- Lhb (PMID 8940405)

The compound results in decreased activity of protein:
- Casp3, Cat (PMID 23500659)
- Cyp11b1 (PMID 1655649)
- Gapdh (PMID 10650946)

The compound results in increased secretion of protein:
- Acp3 (PMID 27866977)
- Gh1 (PMID 3830058)

The compound affects the expression of protein:
- Casp3 (PMID 17237611)
- Shh (PMID 19929920)

The compound results in increased cleavage of protein:
- Casp3, Casp8 (PMID 24658017)

The compound deficiency results in increased activity of protein:
- Akt1 (PMID 20850791)

The compound affects the localization of protein:
- Ar (PMID 17272394)

The compound binds to protein:
- Ar (PMID 14565775)

The compound deficiency results in increased expression of protein modified form:
- Bad (PMID 20850791)

The compound results in decreased cleavage of protein:
- Casp3 (PMID 29247772)

The compound results in decreased expression of protein modified form:
- Casp3 (PMID 27687055)

The compound deficiency results in decreased expression of protein:
- Faslg (PMID 20850791)

The compound results in decreased secretion of protein:
- Lhb (PMID 909588)

The compound results in increased expression of:
- Pde5a (PMID 22028410)

The compound results in increased expression of protein modified form:
- Stat3 (PMID 32628957)

The compound results in increased activity of protein modified form:
- Xdh (PMID 32628957)

Interactions in context:
- [estradiol 3-benzoate co-treated with [the compound co-treated with Estradiol]] results in increased expression of A2M mRNA (PMID 32741896)
- [estradiol 3-benzoate co-treated with [the compound co-treated with Estradiol]] results in decreased expression of AADACL3 mRNA (PMID 32741896)
- [bisphenol A co-treated with the compound] results in increased expression of AADAT mRNA (PMID 26496021)
- [the compound co-treated with Estradiol] results in increased expression of AADAT mRNA (PMID 32741896)
- the compound inhibits the reaction [Dexamethasone results in increased expression of ABCA1 mRNA] (PMID 20032058)
- [estradiol 3-benzoate co-treated with [the compound co-treated with Estradiol]] results in increased expression of ABCB1B mRNA (PMID 32741896)
- the compound inhibits the reaction [Dexamethasone results in increased expression of ABCC2 mRNA] (PMID 20032058)
- [estradiol 3-benzoate co-treated with [the compound co-treated with Estradiol]] results in increased expression of ABCC5 mRNA (PMID 32741896)
- [estradiol 3-benzoate co-treated with [the compound co-treated with Estradiol]] results in increased expression of ABCC8 mRNA (PMID 32741896)
- [estradiol 3-benzoate co-treated with [the compound co-treated with Estradiol]] results in increased expression of ABCC9 mRNA (PMID 32741896)
- [estradiol 3-benzoate co-treated with [the compound co-treated with Estradiol]] results in increased expression of ABCG3L3 mRNA (PMID 32741896)
- [bisphenol A co-treated with the compound] results in decreased expression of ABCG4 mRNA (PMID 26496021)
- [the compound co-treated with Estradiol] results in increased expression of ABCG5 mRNA (PMID 32741896)
- [the compound co-treated with Estradiol] results in increased expression of ABCG8 mRNA (PMID 32741896)
- the compound inhibits the reaction [Dexamethasone results in increased expression of ABHD1 mRNA] (PMID 20032058)
- [bisphenol A co-treated with the compound] results in increased expression of ABHD13 mRNA (PMID 26496021)
- [bisphenol A co-treated with the compound] results in increased expression of ABHD6 mRNA (PMID 26496021)
- [estradiol 3-benzoate co-treated with [the compound co-treated with Estradiol]] results in increased expression of ABI3BP mRNA (PMID 32741896)
- [the compound co-treated with Estradiol] results in increased expression of ABO3 mRNA (PMID 32741896)
- [bisphenol A co-treated with the compound] results in increased expression of ACAA2 mRNA (PMID 26496021)
- [Estradiol co-treated with the compound] results in increased expression of ACADL mRNA (PMID 11375906)
- [estradiol 3-benzoate co-treated with [the compound co-treated with Estradiol]] results in increased expression of ACAP1 mRNA (PMID 32741896)
- [Estradiol co-treated with the compound] results in increased expression of ACE mRNA (PMID 11375906)
- Losartan inhibits the reaction [the compound results in increased activity of ACE protein] (PMID 25673179)
- [estradiol 3-benzoate co-treated with [the compound co-treated with Estradiol]] results in decreased expression of ACE2 mRNA (PMID 32741896)
- the compound inhibits the reaction [Dexamethasone results in decreased expression of ACO2 mRNA] (PMID 20032058)
- [estradiol 3-benzoate co-treated with [the compound co-treated with Estradiol]] results in increased expression of ACOD1 mRNA (PMID 32741896)
- [estradiol 3-benzoate co-treated with [the compound co-treated with Estradiol]] results in decreased expression of ACOT1 mRNA (PMID 32741896)
- Finasteride inhibits the reaction [the compound results in increased secretion of ACP3 protein] (PMID 27866977)
- Qing Ye Dan inhibits the reaction [the compound results in increased secretion of ACP3 protein] (PMID 27866977)
- swertiamarin inhibits the reaction [the compound results in increased secretion of ACP3 protein] (PMID 27866977)
- [bisphenol A co-treated with the compound] results in increased expression of ACP6 mRNA (PMID 26496021)
- [bisphenol A co-treated with the compound] results in increased expression of ACSL4 mRNA (PMID 26496021)
- [estradiol 3-benzoate co-treated with [the compound co-treated with Estradiol]] results in decreased expression of ACSL4 mRNA (PMID 32741896)
- the compound inhibits the reaction [Dexamethasone results in increased expression of ACSL4 mRNA] (PMID 20032058)
- Finasteride inhibits the reaction [the compound results in increased expression of ACTA2 mRNA] (PMID 27866977)
- Qing Ye Dan inhibits the reaction [the compound results in increased expression of ACTA2 mRNA] (PMID 27866977)
- swertiamarin inhibits the reaction [the compound results in increased expression of ACTA2 mRNA] (PMID 27866977)
- [bisphenol A co-treated with the compound] results in decreased expression of ACYP1 mRNA (PMID 26496021)
- [estradiol 3-benzoate co-treated with [the compound co-treated with Estradiol]] results in decreased expression of ADAL mRNA (PMID 32741896)
- Probenecid inhibits the reaction [the compound results in increased activity of ADAM17 protein] (PMID 37352135)
- [bisphenol A co-treated with the compound] results in increased expression of ADAMDEC1 mRNA (PMID 26496021)
- [estradiol 3-benzoate co-treated with [the compound co-treated with Estradiol]] results in increased expression of ADAMTS12 mRNA (PMID 32741896)
- [estradiol 3-benzoate co-treated with [the compound co-treated with Estradiol]] results in increased expression of ADAMTS14 mRNA (PMID 32741896)
- [estradiol 3-benzoate co-treated with [the compound co-treated with Estradiol]] results in increased expression of ADAMTS15 mRNA (PMID 32741896)
- [estradiol 3-benzoate co-treated with [the compound co-treated with Estradiol]] results in increased expression of ADAMTS2 mRNA (PMID 32741896)
- [estradiol 3-benzoate co-treated with [the compound co-treated with Estradiol]] results in increased expression of ADAMTS4 mRNA (PMID 32741896)
- [estradiol 3-benzoate co-treated with [the compound co-treated with Estradiol]] results in increased expression of ADAMTS5 mRNA (PMID 32741896)
- [estradiol 3-benzoate co-treated with [the compound co-treated with Estradiol]] results in increased expression of ADAMTS6 mRNA (PMID 32741896)
- [estradiol 3-benzoate co-treated with [the compound co-treated with Estradiol]] results in increased expression of ADAP2 mRNA (PMID 32741896)
- [estradiol 3-benzoate co-treated with [the compound co-treated with Estradiol]] results in increased expression of ADAR mRNA (PMID 32741896)
- [bisphenol A co-treated with the compound] results in decreased expression of ADCY1 mRNA (PMID 26496021)
- [estradiol 3-benzoate co-treated with [the compound co-treated with Estradiol]] results in increased expression of ADCY4 mRNA (PMID 32741896)
- [estradiol 3-benzoate co-treated with [the compound co-treated with Estradiol]] results in increased expression of ADCY7 mRNA (PMID 32741896)
- [estradiol 3-benzoate co-treated with [the compound co-treated with Estradiol]] results in increased expression of ADGRE1 mRNA (PMID 32741896)
- [estradiol 3-benzoate co-treated with [the compound co-treated with Estradiol]] results in increased expression of ADGRE4 mRNA (PMID 32741896)
- [estradiol 3-benzoate co-treated with [the compound co-treated with Estradiol]] results in increased expression of ADGRG5 mRNA (PMID 32741896)
- [the compound co-treated with Estradiol] results in decreased expression of ADGRG5 mRNA (PMID 32741896)
- [estradiol 3-benzoate co-treated with [the compound co-treated with Estradiol]] results in increased expression of ADGRG7 mRNA (PMID 32741896)
- the compound inhibits the reaction [Dexamethasone results in increased expression of ADH1 mRNA] (PMID 20032058)
- [bisphenol A co-treated with the compound] results in decreased expression of ADH7 mRNA (PMID 26496021)
- [bisphenol A co-treated with the compound] results in increased expression of ADHFE1 mRNA (PMID 26496021)
- ADIPOQ protein inhibits the reaction [LHB protein results in increased chemical synthesis of the compound] (PMID 22155228)
- ADIPOQ protein results in decreased abundance of the compound (PMID 24472609)
- ADIPOQ protein results in decreased chemical synthesis of the compound (PMID 22155228)
- [bisphenol A co-treated with the compound] results in decreased expression of ADIPOQ mRNA (PMID 26496021)
- [bisphenol A co-treated with the compound] results in increased expression of ADIPOR1 mRNA (PMID 26496021)
- [bisphenol A co-treated with the compound] results in increased expression of ADISSP mRNA (PMID 26496021)
- [the compound co-treated with Estradiol] results in increased expression of ADM mRNA (PMID 32741896)
- [estradiol 3-benzoate co-treated with [the compound co-treated with Estradiol]] results in increased expression of AGAP2 mRNA (PMID 32741896)
- [the compound co-treated with Estradiol] results in increased expression of AGBL4 mRNA (PMID 32741896)
- [bisphenol A co-treated with the compound] results in decreased expression of AGR2 mRNA (PMID 26496021)
- the compound affects the reaction [Sodium Chloride, Dietary results in increased expression of AGT mRNA] (PMID 19211690)
- the compound affects the reaction [Sodium Chloride, Dietary results in increased expression of AGT protein] (PMID 19211690)
- [estradiol 3-benzoate co-treated with [the compound co-treated with Estradiol]] results in increased expression of AIF1 mRNA (PMID 32741896)
- [estradiol 3-benzoate co-treated with [the compound co-treated with Estradiol]] results in increased expression of AIM2 mRNA (PMID 32741896)
- [the compound co-treated with Estradiol] results in increased expression of AKAP14 mRNA (PMID 32741896)
- [the compound co-treated with Estradiol] results in increased expression of AKR1B7 mRNA (PMID 32741896)
- [estradiol 3-benzoate co-treated with [the compound co-treated with Estradiol]] results in increased expression of AKR1B8 mRNA (PMID 32741896)
- AKR1C6 protein results in increased oxidation of the compound (PMID 16788056)
- [estradiol 3-benzoate co-treated with [the compound co-treated with Estradiol]] results in increased expression of AKR1CL mRNA (PMID 32741896)
- the compound inhibits the reaction [Dexamethasone results in increased expression of AKR1CL mRNA] (PMID 20032058)
- [Estradiol co-treated with the compound] results in increased expression of AKT1 mRNA (PMID 11375906)
- hydroxyflutamide promotes the reaction [the compound results in increased phosphorylation of AKT1 protein] (PMID 26437446)
- Metformin inhibits the reaction [the compound results in increased phosphorylation of AKT1 protein] (PMID 26492952)
- [Methylnitrosourea co-treated with the compound] results in increased expression of and results in increased phosphorylation of AKT1 protein (PMID 25164625)
- Quercetin inhibits the reaction [[Methylnitrosourea co-treated with the compound] results in increased expression of and results in increased phosphorylation of AKT1 protein] (PMID 25164625)
- the compound inhibits the reaction [the compound deficiency results in increased activity of AKT1 protein] (PMID 20850791)
- [estradiol 3-benzoate co-treated with [the compound co-treated with Estradiol]] results in increased expression of ALDH1A3 mRNA (PMID 32741896)
- [estradiol 3-benzoate co-treated with [the compound co-treated with Estradiol]] results in decreased expression of ALDH4A1 mRNA (PMID 32741896)
- [bisphenol A co-treated with the compound] results in increased expression of ALDH6A1 mRNA (PMID 26496021)
- [estradiol 3-benzoate co-treated with [the compound co-treated with Estradiol]] results in decreased expression of ALDOB mRNA (PMID 32741896)
- [estradiol 3-benzoate co-treated with [the compound co-treated with Estradiol]] results in increased expression of ALOX5 mRNA (PMID 32741896)
- [estradiol 3-benzoate co-treated with [the compound co-treated with Estradiol]] results in increased expression of ALOX5AP mRNA (PMID 32741896)
- the compound inhibits the reaction [Dexamethasone results in increased expression of AMPD3 mRNA] (PMID 20032058)
- [estradiol 3-benzoate co-treated with [the compound co-treated with Estradiol]] results in decreased expression of AMY2A3 mRNA (PMID 32741896)
- [estradiol 3-benzoate co-treated with [the compound co-treated with Estradiol]] results in increased expression of AMZ1 mRNA (PMID 32741896)
- [bisphenol A co-treated with the compound] results in decreased expression of ANGPT1 mRNA (PMID 26496021)
- [estradiol 3-benzoate co-treated with [the compound co-treated with Estradiol]] results in decreased expression of ANGPTL1 mRNA (PMID 32741896)
- [bisphenol A co-treated with the compound] results in increased expression of ANGPTL4 mRNA (PMID 26496021)
- the compound inhibits the reaction [Dexamethasone results in increased expression of ANGPTL4 mRNA] (PMID 20032058)
- the compound inhibits the reaction [Dexamethasone results in decreased expression of ANK1 mRNA] (PMID 20032058)
- [estradiol 3-benzoate co-treated with [the compound co-treated with Estradiol]] results in increased expression of ANKK1 mRNA (PMID 32741896)
- [bisphenol A co-treated with the compound] results in decreased expression of ANKRD35 mRNA (PMID 26496021)
- [estradiol 3-benzoate co-treated with [the compound co-treated with Estradiol]] results in increased expression of ANKRD66 mRNA (PMID 32741896)
- [estradiol 3-benzoate co-treated with [the compound co-treated with Estradiol]] results in increased expression of ANXA13 mRNA (PMID 32741896)
- [bisphenol A co-treated with the compound] results in increased expression of ANXA3 mRNA (PMID 26496021)
- [estradiol 3-benzoate co-treated with [the compound co-treated with Estradiol]] results in increased expression of AOAH mRNA (PMID 32741896)
- the compound inhibits the reaction [Dexamethasone results in increased expression of AOX1 mRNA] (PMID 20032058)
- [estradiol 3-benzoate co-treated with [the compound co-treated with Estradiol]] results in increased expression of AP1S2 mRNA (PMID 32741896)
- the compound inhibits the reaction [Dexamethasone results in decreased expression of APLN mRNA] (PMID 20032058)
- [bisphenol A co-treated with the compound] results in increased expression of APMAP mRNA (PMID 26496021)
- [estradiol 3-benzoate co-treated with [the compound co-treated with Estradiol]] results in increased expression of APOBEC1 mRNA (PMID 32741896)
- [estradiol 3-benzoate co-treated with [the compound co-treated with Estradiol]] results in increased expression of APOBR mRNA (PMID 32741896)
- the compound inhibits the reaction [Dexamethasone results in increased expression of APOC3 mRNA] (PMID 20032058)
- [estradiol 3-benzoate co-treated with [the compound co-treated with Estradiol]] results in increased expression of APOD mRNA (PMID 32741896)
- [estradiol 3-benzoate co-treated with [the compound co-treated with Estradiol]] results in increased expression of APOL7B mRNA (PMID 32741896)
- [estradiol 3-benzoate co-treated with [the compound co-treated with Estradiol]] results in increased expression of APOL7B-PS1 mRNA (PMID 32741896)
- [estradiol 3-benzoate co-treated with [the compound co-treated with Estradiol]] results in increased expression of APOL9A mRNA (PMID 32741896)
- [bisphenol A co-treated with the compound] results in decreased expression of AQP3 mRNA (PMID 26496021)
- [estradiol 3-benzoate co-treated with [the compound co-treated with Estradiol]] results in increased expression of AQP3 mRNA (PMID 32741896)
- [bisphenol A co-treated with the compound] results in decreased expression of AQP4 mRNA (PMID 26496021)
- AR affects the reaction [the compound results in increased phosphorylation of MAPK1 protein] (PMID 21177760)
- AR affects the reaction [the compound results in increased phosphorylation of MAPK3 protein] (PMID 21177760)
- AR mutant form inhibits the reaction [the compound results in increased expression of CYP11A1 protein] (PMID 21273442)
- AR mutant form inhibits the reaction [the compound results in increased expression of CYP19A1 protein] (PMID 21273442)
- AR mutant form inhibits the reaction [the compound results in increased expression of NR5A2 mRNA] (PMID 21273442)
- bicalutamide inhibits the reaction [[the compound binds to AR protein] inhibits the reaction [Dexamethasone results in increased expression of DDIT4 mRNA]] (PMID 20032058)
- bisphenol A inhibits the reaction [the compound affects the localization of and results in increased activity of AR protein] (PMID 27684650)
- dapoxetine inhibits the reaction [the compound results in increased expression of AR mRNA] (PMID 27687055)
- Finasteride inhibits the reaction [the compound results in increased expression of AR mRNA] (PMID 27687055)
- Finasteride inhibits the reaction [the compound results in increased expression of AR protein] (PMID 27866977)
- Flutamide inhibits the reaction [the compound results in increased activity of AR protein] (PMID 27684650)
- Flutamide inhibits the reaction [the compound results in increased expression of AR mRNA] (PMID 27684650)
- Fulvestrant inhibits the reaction [the compound results in increased expression of AR mRNA] (PMID 15925091)
- [Metoclopramide results in decreased abundance of the compound] which results in decreased expression of AR protein (PMID 16584088)
- Plant Extracts inhibits the reaction [the compound results in increased activity of AR protein] (PMID 22101440)
- Qing Ye Dan inhibits the reaction [the compound results in increased expression of AR protein] (PMID 27866977)
- RNF4 protein promotes the reaction [the compound promotes the reaction [AR protein results in increased expression of PBSN mRNA]] (PMID 9710597)
- RNF4 protein promotes the reaction [the compound results in increased activity of AR protein] (PMID 9710597)
- Silymarin inhibits the reaction [the compound results in increased expression of AR protein] (PMID 23500659)
- swertiamarin inhibits the reaction [the compound results in increased expression of AR protein] (PMID 27866977)
- the compound affects the localization of and results in increased activity of AR protein (PMID 27684650)
- the compound affects the reaction [AR protein results in increased expression of AR mRNA] (PMID 11738558, 11738558)
- [the compound binds to AR protein] inhibits the reaction [Dexamethasone results in increased expression of DDIT4 mRNA] (PMID 20032058)
- the compound promotes the reaction [AR protein results in increased expression of PBSN mRNA] (PMID 9710597)
- the compound promotes the reaction [RNF4 protein binds to and results in increased activity of AR protein] (PMID 9710597)
- the compound promotes the reaction [SRC protein binds to AR protein] (PMID 17272394)
- Triclosan inhibits the reaction [the compound binds to AR protein] (PMID 17992702)
- vinclozolin inhibits the reaction [the compound affects the localization of and results in increased activity of AR protein] (PMID 27684650)
- the compound inhibits the reaction [Dexamethasone results in increased expression of ARG2 mRNA] (PMID 20032058)
- [estradiol 3-benzoate co-treated with [the compound co-treated with Estradiol]] results in increased expression of ARHGAP15 mRNA (PMID 32741896)
- [bisphenol A co-treated with the compound] results in increased expression of ARHGAP28 mRNA (PMID 26496021)
- [estradiol 3-benzoate co-treated with [the compound co-treated with Estradiol]] results in increased expression of ARHGAP4 mRNA (PMID 32741896)
- [estradiol 3-benzoate co-treated with [the compound co-treated with Estradiol]] results in increased expression of ARHGAP9 mRNA (PMID 32741896)
- [estradiol 3-benzoate co-treated with [the compound co-treated with Estradiol]] results in increased expression of ARHGEF2 mRNA (PMID 32741896)
- [bisphenol A co-treated with the compound] results in decreased expression of ARHGEF37 mRNA (PMID 26496021)
- [estradiol 3-benzoate co-treated with [the compound co-treated with Estradiol]] results in increased expression of ARL5C mRNA (PMID 32741896)
- the compound inhibits the reaction [Dexamethasone results in increased expression of ART1 mRNA] (PMID 20032058)
- the compound inhibits the reaction [Dexamethasone results in increased expression of ART5 mRNA] (PMID 20032058)
- [estradiol 3-benzoate co-treated with [the compound co-treated with Estradiol]] results in decreased expression of AS3MT mRNA (PMID 32741896)
- the compound inhibits the reaction [Dexamethasone results in decreased expression of ASAH2 mRNA] (PMID 20032058)
- [bisphenol A co-treated with the compound] results in decreased expression of ASB12 mRNA (PMID 26496021)
- [the compound co-treated with Estradiol] results in increased expression of ASPA mRNA (PMID 32741896)
- [estradiol 3-benzoate co-treated with [the compound co-treated with Estradiol]] results in increased expression of ASPG mRNA (PMID 32741896)
- [estradiol 3-benzoate co-treated with [the compound co-treated with Estradiol]] results in increased expression of ASS1 mRNA (PMID 32741896)
- the compound inhibits the reaction [Dexamethasone results in increased expression of ASS1 mRNA] (PMID 20032058)
- the compound inhibits the reaction [Dexamethasone results in decreased expression of ATCAY mRNA] (PMID 20032058)
- [estradiol 3-benzoate co-treated with [the compound co-treated with Estradiol]] results in decreased expression of ATP12A mRNA (PMID 32741896)
- [estradiol 3-benzoate co-treated with [the compound co-treated with Estradiol]] results in decreased expression of ATP13A5 mRNA (PMID 32741896)
- [bisphenol A co-treated with the compound] results in decreased expression of ATP1B2 mRNA (PMID 26496021)
- [bisphenol A co-treated with the compound] results in increased expression of ATP6V0C mRNA (PMID 26496021)
- the compound inhibits the reaction [Diethylstilbestrol results in decreased expression of ATP6V1B2 protein] (PMID 12297525)
- [bisphenol A co-treated with the compound] results in increased expression of ATP6V1G1 mRNA (PMID 26496021)
- [estradiol 3-benzoate co-treated with [the compound co-treated with Estradiol]] results in decreased expression of ATP8A2 mRNA (PMID 32741896)
- [estradiol 3-benzoate co-treated with [the compound co-treated with Estradiol]] results in increased expression of ATP8B4 mRNA (PMID 32741896)
- [the compound co-treated with Estradiol] results in increased expression of B3GALT5 mRNA (PMID 32741896)
- [estradiol 3-benzoate co-treated with [the compound co-treated with Estradiol]] results in increased expression of B430306N03RIKL mRNA (PMID 32741896)
- the compound inhibits the reaction [Dexamethasone results in decreased expression of B4GALT6 mRNA] (PMID 20032058)
- [estradiol 3-benzoate co-treated with [the compound co-treated with Estradiol]] results in increased expression of BARD1 mRNA (PMID 32741896)
- the compound inhibits the reaction [Dexamethasone results in decreased expression of BASP1 mRNA] (PMID 20032058)
- [estradiol 3-benzoate co-treated with [the compound co-treated with Estradiol]] results in increased expression of BATF3 mRNA (PMID 32741896)
- chrysin inhibits the reaction [the compound results in decreased expression of BAX mRNA] (PMID 29247772)
- cinnamaldehyde inhibits the reaction [the compound results in decreased expression of BAX mRNA] (PMID 32628957)
- dapoxetine inhibits the reaction [the compound results in decreased expression of BAX protein] (PMID 27687055)
- Dihydrotestosterone inhibits the reaction [the compound deficiency results in increased expression of BAX mRNA] (PMID 20850791)
- Dihydrotestosterone inhibits the reaction [the compound deficiency results in increased expression of BAX protein] (PMID 20850791)
- Estradiol promotes the reaction [the compound inhibits the reaction [Corticosterone results in increased expression of BAX protein]] (PMID 29625166)
- [Finasteride co-treated with the compound] results in increased expression of BAX protein (PMID 25714330)
- Finasteride inhibits the reaction [the compound results in decreased expression of BAX protein] (PMID 27687055, 27866977)
- Metformin inhibits the reaction [the compound results in decreased expression of BAX mRNA] (PMID 26492952)
- Qing Ye Dan inhibits the reaction [the compound results in decreased expression of BAX protein] (PMID 27866977)
- [Resveratrol co-treated with the compound] results in increased expression of BAX protein (PMID 25714330)
- Silymarin inhibits the reaction [the compound results in decreased expression of BAX mRNA] (PMID 23500659)
- swertiamarin inhibits the reaction [the compound results in decreased expression of BAX protein] (PMID 27866977)
- the compound inhibits the reaction [Corticosterone results in increased expression of BAX protein] (PMID 29625166)
- the compound inhibits the reaction [Streptozocin results in increased expression of BAX mRNA] (PMID 20574430)
- the compound promotes the reaction [Estradiol inhibits the reaction [Corticosterone results in increased expression of BAX protein]] (PMID 29625166)

Compound: Testosterone (MeSH D013739)
